UBE2O (ubiquitin-conjugating enzyme E2O)
Signalling relations curated in SPIKE. Organism: Homo sapiens.

Upstream: ATM regulates (effect not stated) UBE2O by phosphorylation. Shelly
Interacts with: SAP30L (Y2H) [PMID 19549727]; RNF10 (Y2H) [PMID 19549727]; CHD1L (Y2H) [PMID 19549727]; UBA52 (Y2H) [PMID 19549727]; PAFAH1B3 (Y2H) [PMID 19549727]; SMARCA4 (Y2H) [PMID 19549727]; YBX1 (Y2H) [PMID 19549727]; MCAM (Y2H) [PMID 19549727]; GABARAPL2 (Y2H) [PMID 19549727]; TRIM27 (Y2H) [PMID 19549727]; HNRNPAB (Y2H) [PMID 19549727]; XAGE1A (Y2H) [PMID 19549727]